OptFlux repository model iCM925: Fructose and mannose metabolism /// Glycolysis / Gluconeogenesis /// Pentose phosphate pathway
Organism: an organism that the file does not name
1 reaction and 2 genes.

- atp + f6p -> adp + fdp + h in the cytoplasm. Phosphofructokinase (EC 2.7.1.11), encoded by Cbei_0998 or Cbei_4852.

Genes: Cbei_0998, Cbei_4852